Organism: Homo sapiens

Components:
- PIGX (GPI alpha-1,4-mannosyltransferase I, stabilizing subunit, UniProt Q8TBF5)
- PIGM (GPI alpha-1,4-mannosyltransferase I, catalytic subunit, UniProt Q9H3S5)

Disease: The combination of a propensity for venous thrombosis and seizures has been reported in two unrelated kindreds. Transmission is autosomal recessive. It results from a point mutation of PIGM, which reduces transcription of PIGM and blocks mannosylation of glycosylphosphatidylinositol (GPI), leading to partial but severe deficiency of GPI. [MONDO:0012465]
EC: 2.4.1
Reactome: R-HSA-162829
Evidence: biological system reconstruction evidence based on inference from background scientific knowledge used in manual assertion (ECO:0005547)
References: PMID 29484956, PMID 32156170

Complex: Glycosylphosphatidylinositol-mannosyltransferase I complex
Complex Portal accession: CPX-2697
Also called: GPI mannosyltransferase I

Mannosyltransferase complex responsible for the transfer of the first mannose to the glycosylphosphatidylinositol (GPI) during GPI precursor assembly. GPI is a complex glycolipid with a core structure, phosphoethanolamine-6-mannose-alpha1,2-mannose-alpha1,6-mannose-alpha1,4-glucosamine-alpha1,6-inositol-phospholipid that functions as a membrane anchor for many cell surface proteins.

Properties: PIGX acts to stablize the PIGM enzyme.

Gene Ontology: glycosylphosphatidylinositol-mannosyltransferase I complex (GO:1990529); mannosyltransferase activity (GO:0000030); endoplasmic reticulum membrane (GO:0005789)